Pathway: L-homocysteine biosynthesis
Organism: Aromatoleum aromaticum (strain DSM 19018 / LMG 30748 / EbN1) (Azoarcus sp. (strain EbN1))

Class: Amino-acid biosynthesis

Sub-pathway: L-homocysteine from S-adenosyl-L-homocysteine
Step 1 of 1: Adenosylhomocysteinase, gene ahcY (AZOSEA10190), UniProt Q5P6B7, EC 3.13.2.1
  S-adenosyl-L-homocysteine + H2O = L-homocysteine + adenosine [RHEA:21708]
  Cofactors: NAD(+)
  Location: Cytoplasm
  Evidence for the pathway: by sequence model
